(3R)-hydroxy-(5Z)-dodecenoyl-[ACP] (cpd42623) in ModelSEED biochemistry

Formed in:
- NADPH + H+ + 3-oxo-(5Z)-dodecenoyl-[ACP] <=> NADP + (3R)-hydroxy-(5Z)-dodecenoyl-[ACP] (rxn53793)
Consumed in:
- (3R)-hydroxy-(5Z)-dodecenoyl-[ACP] <=> H2O + (2E,5Z)-dodecadienoyl-[ACP] (rxn53794)